Organic anion transport by SLC22 transporters

Organism: Homo sapiens
Source: Reactome R-HSA-561048; GO: transmembrane transport (GO:0055085)

Organic anion transporters (OATs) mediate the renal absorption and excretion of a broad range of endogenous substrates and anionic drugs such as diuretics and NSAIDs. Five members belong to these polyspecific transporters (OAT1-4 and URAT1) and are predominantly expressed in the kidney (Koepsell H and Endou H, 2004; Rizwan AN and Burckhardt G, 2007; Ahn SY and Bhatnagar V, 2008).
PMID: 17245646, 18695391, 12883891

Part of: SLC-mediated transport of organic anions

Steps (the source gives no order):

Step 1. SLC22A12 exchanges extracellular urate for cytosolic LACT
Reaction: LACT [cytosol] + urate [extracellular region] → urate [cytosol] + LACT [extracellular region]
Enzyme or catalyst: SLC22A12 [plasma membrane], urate transmembrane transporter activity
Urate is a naturally occurring product of purine metabolism and is a scavenger of biological oxidants. Uric acid readily precipitates out of aqueous solutions causing gout and kidney stones. Due to this ability, changes in urate levels are implicated in numerous disease processes. The human gene SLC22A12 encodes urate transporter 1 (URAT1), predominantly expressed in the kidney and is involved in the regulation of blood urate levels. This transport can be trans-stimulated by organic anions such as L-lactate (LACT) (Enomoto et al. 2002). Defects in SLC22A12 result in idiopathic renal hypouricaemia (lack of blood urate) (Wakida et al. 2005).
Where:
  LACT = (S)-lactate
  urate = 7,9-dihydro-1H-purine-2,6,8(3H)-trione
PMID: 15634722, 12024214
Follows, from another pathway: MCTs mediate proton-coupled transport of monocarboxylates and ketone bodies (in Aspirin ADME); acetate(out) + 2 Na(+)(out) = acetate(in) + 2 Na(+)(in) (in Organic anion transport by SLC5/17/25 transporters); SLC5A12 cotransports Na+ with LACT, PYR, NCA from extracellular region to cytosol (in Organic anion transport by SLC5/17/25 transporters); MCTs mediate proton-coupled transport of monocarboxylates and ketone bodies (in Proton-coupled monocarboxylate transport); lactate + H+ [extracellular] <=> lactate + H+ [cytosol] (in Proton-coupled monocarboxylate transport)
Leads on, in another pathway, to: MCTs mediate proton-coupled transport of monocarboxylates and ketone bodies (in Proton-coupled monocarboxylate transport); acetate(out) + 2 Na(+)(out) = acetate(in) + 2 Na(+)(in) (in Organic anion transport by SLC5/17/25 transporters); SLC5A12 cotransports Na+ with LACT, PYR, NCA from extracellular region to cytosol (in Organic anion transport by SLC5/17/25 transporters); MCTs mediate proton-coupled transport of monocarboxylates and ketone bodies (in Aspirin ADME); lactate + H+ [extracellular] <=> lactate + H+ [cytosol] (in Proton-coupled monocarboxylate transport)

Step 2. OAT2 and OAT4 mediate transport of sulphate conjugates
Reaction: OAT2/4 sulfate conjugate substrates [extracellular region] + 2OG [cytosol] → OAT2/4 sulfate conjugate substrates [cytosol] + 2OG [extracellular region]
Enzyme or catalyst: OAT2/4 [plasma membrane], secondary active transmembrane transporter activity
The human gene SLC22A7 encodes organic anion transporter 2 (OAT2) and is highly expressed in the liver and kidney (Sun W et al, 2001; Kobayashi Y et al, 2005). The human gene SLC22A11 encodes organic anion transporter 4 (OAT4) which is highly expressed in the placenta and kidney (Cha SH et al, 2000; Ekaratanawong S et al, 2004). Both of these transporters mediate the influx of sulfate conjugates with antiport of dicarboxylic acid. OAT2 is classified as both a transporter of organic anions and sulphate conjugates.
Where:
  OAT2/4 sulfate conjugate substrates = any of DHEA-SO4, E1S
  DHEA-SO4 = dehydroepiandrosterone sulfate(1-)
  E1S = estrone 3-sulfate(1-)
  2OG = 2-oxoglutarate(2-)
  OAT2/4 = any of OAT2 (SLC22A7), SLC22A11
PMID: 11327718, 15901346, 15037815, 10660625

Step 3. OAT1,2,3 transport organic anions with antiport of dicarboxylic acids
Reaction: OAT1,2,3 substrates [extracellular region] + 2OG [cytosol] → 2OG [extracellular region] + OAT1,2,3 substrates [cytosol]
Enzyme or catalyst: OAT1,2,3 [plasma membrane], transmembrane transporter activity
The human gene SLC22A6 encodes organic anion transporter1 (OAT1). It was originally characterized in mouse as Novel Kidney Transcript (NKT). OAT1 is located on the basolateral membrane of the proximal tubule in human kidney as well as in the brain (Reid G et al, 1998; Lu R et al, 1999; Hosoyamada M et al, 1999). The human gene SLC22A7 encodes organic anion transporter 2 (OAT2) and is highly expressed in the liver and kidney (Sun W et al, 2001; Kobayashi Y et al, 2005). The human gene SLC22A8 encodes organic anion transporter 3 (OAT3) which is expressed mainly in the brain and kidney (Race JE et al, 1999; Bakhiya A et al, 2003).
OAT1, OAT2, and OAT3 transport organic anions such as p-aminohippurate, urate, and cyclic GMP (Henjakovic et al. 2015, Uchida et al. 2003, Bakhiya et al. 2003), and drugs such as cimetidine and acyclovir. This transport is is coupled with an efflux of one molecule of endogenous dicarboxylic acid such as alpha-ketoglutarate (2-oxoglutarate). OAT2 is classified as both a transporter of organic anions and sulphate conjugates.
Where:
  OAT1,2,3 substrates = any of CIM, pAHP, ACV, urate, cGMP
  CIM = cimetidine [Guide to Pharmacology:1231]
  pAHP = p-aminohippurate
  ACV = acyclovir
  cGMP = 3',5'-cyclic GMP(1-)
  OAT1,2,3 = any of SLC22A6, OAT2 (SLC22A7), SLC22A8
PMID: 15901346, 11327718, 9950961, 14586168, 26377792, 9762842, 9887087, 10049739, 12472777

Genes (5): SLC22A11, SLC22A12, SLC22A6, SLC22A7, SLC22A8